KCNQ3 (potassium voltage-gated channel, KQT-like subfamily, member 3)
Signalling relations curated in SPIKE. Organism: Homo sapiens.

- Interacts with: KCNQ2 [PMID 18827480]